Translation/ other/ based on similarity

Organism: Bacillus subtilis 168
Source: SubtiWiki functional category

Parent categories: Information processing > Protein synthesis, modification and degradation > Translation

Genes and their functions:
- prmC (BSU_37000): peptide release factor methylation
   product: N5-glutamine methyltransferase
   EC: 2.1.1.297
   reaction: L-glutaminyl-[peptide chain release factor] + S-adenosyl-L-methionine => H+ + N5-methyl-L-glutaminyl-[peptide chain release factor] + S-adenosyl-L-homocysteine (according to UniProt)
- yjcK (BSU_11890): unknown
   EC: 2.3.1.128
   reaction: acetyl-CoA + N-terminal L-alanyl-[ribosomal protein uS5] => CoA + H+ + N-terminal Nα-acetyl-L-alanyl-[ribosomal protein uS5] (according to UniProt)
   localization: cytoplasm (Homogeneous) [PMID 16479537]
- ylxS (BSU_16590): ribosome maturation
- ynaD (BSU_17520): unknown
- yqeI (BSU_25650): unknown
